1-aminobenzotriazole
Cricetulus griseus, Comparative Toxicogenomics Database, MeSH C033020

Effects on cell and tissue processes:
- 1-aminobenzotriazole results in decreased cellular response to organic cyclic compound, in Lung, Cell Line, Transformed (PMID 32199159)
- [1-aminobenzotriazole results in decreased cellular response to organic cyclic compound] which results in decreased susceptibility to 2,3,3',4,4'-pentachlorobiphenyl, in Lung, Cell Line, Transformed (PMID 32199159)
- [1-aminobenzotriazole results in decreased cellular response to organic cyclic compound] which results in decreased susceptibility to 2,3',4,4',5-pentachlorobiphenyl, in Lung, Cell Line, Transformed (PMID 32199159)
